EC 2.5.1.18: glutathione transferase (BRENDA) (part 12 of 27)

Protein in Bombyx mori: studied in [Yamamoto 2005, Hou 2008, Yamamoto 2012, Tan 2014]; gsto (A8R5V3), GST sigma (Q5CCJ4), GST delta (Q60GK5) (gsto (A8R5V3): omega-GST; GST sigma (Q5CCJ4): sigma-GST; GST delta (Q60GK5): delta-GST) [Yamamoto 2009]
Substrates and products in Bombyx mori: 1-chloro-2,4-dinitrobenzene + GSH -> S-(2,4-dinitrophenyl)glutathione + HCl [Yamamoto 2005]; 4-hydroxynonenal + GSH -> ? (90% of the activity with 1-chloro-2,4-dinitrobenzene) [Yamamoto 2005]; 4-nitrophenyl acetate + GSH -> ? (198% of the activity with 1-chloro-2,4-dinitrobenzene) [Yamamoto 2005]; ethacrynic acid + GSH -> ? (24% of the activity with 1-chloro-2,4-dinitrobenzene) [Yamamoto 2005]; glutathione + 1-chloro-2,4-dinitrobenzene -> S-(2,4-dinitrophenyl)-glutathione + HCl [Hou 2008]; 1-chloro-2,4-dinitrobenzene + glutathione -> S-(2,4-dinitrophenyl)glutathione + HCl [Yamamoto 2009, Tan 2014]; 4-hydroxynonenal + glutathione -> ? [Yamamoto 2009]; glutathione + 1-chloro-2,4-dinitrobenzene -> S-(2,4-dinitrophenyl)glutathione + HCl [Yamamoto 2009]; glutathione + 4-hydroxynonenal -> ? (a lipid peroxidation product) [Yamamoto 2009]; glutathione + 4-nitrophenyl acetate -> S-(4-nitrophenyl)glutathione + HCl [Yamamoto 2009]; glutathione + ethacrynic acid -> ? [Yamamoto 2009]; the enzyme shows high affinity for organophosphorus insecticide [Yamamoto 2009]; 1-chloro-2,4-dinitrobenzene + glutathione -> S-(2,4-dinitrophenyl)glutathione + HCl (synthetic substrate of GST) [Yamamoto 2012]
Inhibitors (-) in Bombyx mori: albendazol (17.87% inhibition at 1 mM) [Hou 2008]; bile acid (41.78% inhibition at 1 mM) [Hou 2008]; NaCl (26.22% inhibition at 1 mM) [Hou 2008]; praziquantel (31.31% inhibition at 1 mM) [Hou 2008]; deltamethrin (41% inhibition at 1 mM; 54% inhibition at 1 mM) [Yamamoto 2009]; fenitrothion (50% inhibition at 1 mM; 56% inhibition at 1 mM) [Yamamoto 2009]; the enzyme is completely resistant against insecticides fenitrothion, deltamethrin, and permethrin, in vivo toxicity, overview [Yamamoto 2009]; permethrin (24% inhibition at 1 mM; 33% inhibition at 1 mM) [Yamamoto 2009]
KM in Bombyx mori: 0.14 mM for 4-hydroxynonenal [Yamamoto 2005]; 0.48 mM for 1-chloro-2,4-dinitrobenzene [Yamamoto 2005]; 2.43 mM for Ethacrynic acid [Yamamoto 2005]; 4.35 mM for 4-nitrophenyl acetate [Yamamoto 2005]; 0.49 mM for glutathione (at 25°C) [Hou 2008]; 0.494 mM for 1-chloro-2,4-dinitrobenzene (at 25°C) [Hou 2008]; kinetics [Yamamoto 2009]; 0.006 mM for 4-hydroxynonenal (GSTO) [Yamamoto 2009]; 0.14 mM for 4-hydroxynonenal (GSTD) [Yamamoto 2009]; 0.48 mM for 1-chloro-2,4-dinitrobenzene (GSTD) [Yamamoto 2009]; 0.67 mM for 1-chloro-2,4-dinitrobenzene (GSTO) [Yamamoto 2009]; 1.6 mM for 1-chloro-2,4-dinitrobenzene (GSTS) [Yamamoto 2009]; 2.1 mM for 4-hydroxynonenal (GSTS) [Yamamoto 2009]; 0.21 mM for 1-chloro-2,4-dinitrobenzene (pH 6.5, 30°C, recombinant mutant S11A) [Yamamoto 2012]; 0.48 mM for 1-chloro-2,4-dinitrobenzene (pH 6.5, 30°C, recombinant wild-type enzyme) [Yamamoto 2012]; 0.52 mM for glutathione (pH 6.5, 30°C, recombinant wild-type enzyme) [Yamamoto 2012]; 0.6 mM for 1-chloro-2,4-dinitrobenzene (pH 6.5, 30°C, recombinant mutant Q51A) [Yamamoto 2012]; 0.68 mM for glutathione (pH 6.5, 30°C, recombinant mutant H52A) [Yamamoto 2012]; 1.19 mM for glutathione (pH 6.5, 30°C, recombinant mutant S11A) [Yamamoto 2012]; 1.22 mM for 1-chloro-2,4-dinitrobenzene (pH 6.5, 30°C, recombinant mutant H52A) [Yamamoto 2012]; 1.39 mM for 1-chloro-2,4-dinitrobenzene (pH 6.5, 30°C, recombinant mutant S67A) [Yamamoto 2012]; 2.33 mM for glutathione (pH 6.5, 30°C, recombinant mutant Q51A) [Yamamoto 2012]; 2.7 mM for glutathione (pH 6.5, 30°C, recombinant mutant S67A) [Yamamoto 2012]
kcat in Bombyx mori: 57.87 s-1 for glutathione (at 25°C) [Hou 2008]; 65.43 s-1 for 1-chloro-2,4-dinitrobenzene (at 25°C) [Hou 2008]
kcat/KM in Bombyx mori: 0.0017 mM-1 s-1 for glutathione (pH 6.5, 30°C, recombinant mutant S11A) [Yamamoto 2012]; 0.007 mM-1 s-1 for 1-chloro-2,4-dinitrobenzene (pH 6.5, 30°C, recombinant mutant S11A) [Yamamoto 2012]; 0.013 mM-1 s-1 for glutathione (pH 6.5, 30°C, recombinant mutant S67A) [Yamamoto 2012]; 0.028 mM-1 s-1 for 1-chloro-2,4-dinitrobenzene (pH 6.5, 30°C, recombinant mutant S67A) [Yamamoto 2012]; 0.095 mM-1 s-1 for glutathione (pH 6.5, 30°C, recombinant mutant Q51A) [Yamamoto 2012]; 0.237 mM-1 s-1 for 1-chloro-2,4-dinitrobenzene (pH 6.5, 30°C, recombinant mutant Q51A) [Yamamoto 2012]; 0.253 mM-1 s-1 for glutathione (pH 6.5, 30°C, recombinant mutant H52A) [Yamamoto 2012]; 0.293 mM-1 s-1 for 1-chloro-2,4-dinitrobenzene (pH 6.5, 30°C, recombinant mutant H52A) [Yamamoto 2012]; 3.3 mM-1 s-1 for glutathione (pH 6.5, 30°C, recombinant wild-type enzyme) [Yamamoto 2012]; 4.47 mM-1 s-1 for 1-chloro-2,4-dinitrobenzene (pH 6.5, 30°C, recombinant wild-type enzyme) [Yamamoto 2012]
Specific activity in Bombyx mori: 25.6 µmol/min/mg [Yamamoto 2005]; 0.728 µmol/min/mg (crude extract, at 25°C) [Hou 2008]; 4610 µmol/min/mg (after 6332fold purification, at 25°C) [Hou 2008]
Function in Bombyx mori: physiological function (bmGSTO might be involved in the increase in level of insecticide resistance for lepidopteran insects) [Yamamoto 2009]; residues Ser11, Gln51, His52, Ser67, and Arg68 of the N-terminal domain are important for catalytic enzyme function, active site structure, overview [Yamamoto 2012]; physiological function (the enzyme is involved in the detoxification of harmful chemicals) [Tan 2014]
Localisation in Bombyx mori: cytosol [Yamamoto 2009]
Source tissue in Bombyx mori: fat body [Yamamoto 2009]; larva (fifth-instar larvae) [Yamamoto 2009]; midgut [Yamamoto 2009]; silk gland (low expression level) [Yamamoto 2009]; antenna (the enzyme localizes in the sensillum of male silkmoth antennae) [Tan 2014]
Variants in Bombyx mori: H52A (site-directed mutagensis, the mutant shows reduced activity compared to the wild-type enzyme) [Yamamoto 2012]; Q51A (site-directed mutagensis, the mutant shows reduced activity compared to the wild-type enzyme) [Yamamoto 2012]; R68A (site-directed mutagensis, inactive mutant) [Yamamoto 2012]; S11A (site-directed mutagensis, the mutant shows reduced activity compared to the wild-type enzyme) [Yamamoto 2012]; S67A (site-directed mutagensis, the mutant shows reduced activity compared to the wild-type enzyme) [Yamamoto 2012]
Subunits in Bombyx mori: x * 24000, SDS-PAGE [Yamamoto 2005]; x * 23338, GSTO, sequence calculation [Yamamoto 2009]; x * 24225, GSTO, sequence calculation [Yamamoto 2009]; x * 29806, GSTO, sequence calculation [Yamamoto 2009]; bmGSTD contains two distinct domains, an N-terminal domain and a C-terminal domain, connected by a linker. The N-terminal domain binds glutathione [Yamamoto 2012]; x * 26000, SDS-PAGE [Tan 2014]
Molecular weight in Bombyx mori: 24000 Da (x * 24000, SDS-PAGE) [Yamamoto 2005]; 28000 Da (SDS-PAGE) [Hou 2008]; 23338 Da (x * 23338, GSTO, sequence calculation) [Yamamoto 2009]; 24225 Da (x * 24225, GSTO, sequence calculation) [Yamamoto 2009]; 29806 Da (x * 29806, GSTO, sequence calculation) [Yamamoto 2009]; 26000 Da (x * 26000, SDS-PAGE) [Tan 2014]
pH optimum in Bombyx mori: 5-9 [Yamamoto 2005]; 7.1 [Hou 2008]; 4-9 (GSTD) [Yamamoto 2009]; 7-8 (GSTO) [Yamamoto 2009]; 8 (GSTS) [Yamamoto 2009]; 6.5 (assay at) [Yamamoto 2012]; 6-6.5 [Tan 2014]
pH range in Bombyx mori: 4-10 (pH 4: about 75% of maximal activity, pH 10: about 60% of maximal activity) [Yamamoto 2005]; 2-10 (activity range, about 10% of maximal activity at pH 2.0 and pH 10.0) [Yamamoto 2009]
Temperature optimum in Bombyx mori: 25 °C [Hou 2008]; 30 °C (assay at) [Yamamoto 2012]; 25 °C (above 40° the enzyme retains about 20% of its 25°C activity) [Tan 2014]
pI in Bombyx mori: 5.79 (GSTS, sequence calculation) [Yamamoto 2009]; 6.01 (GSTO, sequence calculation) [Yamamoto 2009]; 8.35 (GSTD, sequence calculation) [Yamamoto 2009]
pH stability in Bombyx mori: 1-2 (4°C, 24 h, about 30% loss of activity) [Yamamoto 2005]; 4 (4°C, 24 h, about 50% loss of activity) [Yamamoto 2005]; 5-10 (4°C, 24 h, about 20% loss of activity) [Yamamoto 2005]; 5.1-9 (at pH values ranging from 5.4-7.1, the enzymatic activity increases with increasing pH, then the activity starts to decrease) [Hou 2008]; 2-12 (GSTO shows 75% of maximal activity at pH 2.0 and pH 12.0 after 24 h at 4°C) [Yamamoto 2009]; 4-11 (GSTS) [Yamamoto 2009]; 5-11 (GSTD) [Yamamoto 2009]
Thermal stability in Bombyx mori: 50 °C (30 min, stable below) [Yamamoto 2005]; 15-70 °C (at temperatures ranging from 15°C to 70°C, the enzymatic activity increases with increasing temperature up to 25°C, then the activity starts to decrease) [Hou 2008]; 40 °C (purified GSTS, stable up to) [Yamamoto 2009]; 50 °C (purified GSTD, stable up to) [Yamamoto 2009]; 50 °C (purified GSTO, stable up to) [Yamamoto 2009]; 60 °C (purified GSTO, 50% inhibitioin) [Yamamoto 2009]; 80 °C (purified GSTO, inactivation) [Yamamoto 2009]; 25-40 °C (the enzyme is stable up to 35°C) [Tan 2014]
Crystal structure in Bombyx mori: purified bmGSTD, sitting-drop vapor diffusion method, 10 mg/ml protein in 20 mM Tris-HCl buffer, pH 8.0, and 0.2 M NaCl, is mixed with with 0.2 M sodium acetate trihydrate, 0.1 M sodium cacodylate trihydrate, pH 6.5, and 30% w/v PEG 8000, 20°C, 1 month, three-dimensional structure of bmGSTD by the molecular replacement method to a resolution of 2.0 A resolution [Yamamoto 2012]
Cloning in Bombyx mori: overexpression in Escherichia coli [Yamamoto 2005]; isozyme GSTO, DNA and amino acid sequence determination and analysis, sequence comparisons and phylogenetic analysis, functional overexpression in Escherichia coli as soluble protein [Yamamoto 2009]; sequence comparisons and phylogenetic analysis [Yamamoto 2009]; wild-type and mutant bmGST expression in Escherichia coli strain Rosetta (DE3)pLysS [Yamamoto 2012]; expressed in Escherichia coli Rosetta (DE3) cells [Tan 2014]
Purification in Bombyx mori: glutathione agarose column chromatography [Hou 2008]; recombinant isozyme GSTO from Escherichia coli to homogeneity by ammonium sulfate fractionation, anion exchange chromatography and gel filtration [Yamamoto 2009]; recombinant wild-type and mutant bmGST from Escherichia coli strain Rosetta (DE3)pLysS by anion exchange chromatography and gel filtration [Yamamoto 2012]; nickel-chelating column chromatography [Tan 2014]
Names used in Bombyx mori: GSTT1 [Yamamoto 2005]; glutathione S-transferase [Hou 2008, Yamamoto 2009, Tan 2014]; GST [Hou 2008]; delta-class glutathione S-transferase [Yamamoto 2009]; GSTD [Yamamoto 2009]; GSTO [Yamamoto 2009]; GSTS [Yamamoto 2009]; omega-class glutathione S-transferase [Yamamoto 2009]; sigma-class glutathione S-transferase [Yamamoto 2009]; sigma-class GST [Yamamoto 2009]; bmGSTD [Yamamoto 2012]; Delta-class glutathione transferase [Yamamoto 2012]; GSTD4 [Tan 2014]

Protein in Schistosoma japonicum: studied in [Ortiz-Salmeron 2001, Jiang 2004, Quesada-Soriano 2006, Lo 2007, Jao 2006, Feng 2014]; P08515 [Rufer 2005]; P26624 [Torres-Rivera 2008a]; gene from GST descended from Schistosoma containing in vector pET42a(+) [Park 2008]
Reaction and mechanism in Schistosoma japonicum: RX + glutathione = HX + R-S-glutathione (mechanism) [Ortiz-Salmeron 2001]; RX + glutathione = HX + R-S-glutathione (mechanisms for formation of specific mono(glutathionyl) or bis(glutathionyl) conjugates) [Lo 2007]
Natural substrates and products in Schistosoma japonicum: the enzyme is the major detoxification enzyme of Schistosoma japonicum, a pathogenic helminth causing schistosomiasis [Rufer 2005]; a primary pathway for metabolism of electrophilic compounds in Schistosoma japonicum involves glutathione S-transferase-catalyzed formation of glutathione conjugates, overview, production of nonenzymatic GSH conjugates with electrophilic substrates often overwhelms the activity of the enzyme, overview [Lo 2007]
Substrates and products in Schistosoma japonicum: glutathione + 1-chloro-2,4-dinitrobenzene -> S-2,4-dinitrophenylglutathione + HCl [Ortiz-Salmeron 2001]; 1-chloro-2,4-dinitrobenzene + GSH -> S-(2,4-dinitrophenyl)glutathione + HCl [Jiang 2004]; 1,3,5-triacryloyl-1,3,5-triazinane + glutathione -> L-gamma-glutamyl-S-[3-(3,5-diacryloyl-1,3,5-triazinan-1-yl)-3-oxopropyl]-L-cysteinylglycine [Lo 2007]; 1-chloro-2,4-dinitrobenzene + glutathione -> chloride + L-gamma-glutamyl-S-(2,4-dinitrophenyl)-L-cysteinylglycine [Lo 2007]; 2-chloro-5-nitropyridine + glutathione -> chloride + L-gamma-glutamyl-S-(5-nitropyridin-2-yl)-L-cysteinylglycine [Lo 2007]; 7-oxabicyclo[4.1.0]heptan-2-one + glutathione -> chloride + L-gamma-glutamyl-S-(6-oxocyclohex-1-en-1-yl)-L-cysteinylglycine [Lo 2007]; methyl 3-(4-methoxyphenyl)oxirane-2-carboxylate + glutathione -> chloride + L-gamma-glutamyl-S-[2-hydroxy-3-methoxy-1-(4-methoxyphenyl)-3-oxopropyl]-L-cysteinylglycine [Lo 2007]; glutathione + 1-chloro-2,4-dinitrobenzene -> S-(2,4-dinitrophenyl)glutathione + HCl [Torres-Rivera 2008a]; glutathione + 4-hydroxynon-2-enal -> ? [Torres-Rivera 2008a]; glutathione + cumene hydroperoxide -> ? [Torres-Rivera 2008a]; glutathione + ethacrynic acid -> ? [Torres-Rivera 2008a]; glutathione + hexa-2,4-dienal -> ? [Torres-Rivera 2008a]; glutathione + trans-2-nonenal -> ? [Torres-Rivera 2008a]; glutathione + trans-4-phenyl-3-buten-2-one -> ? [Torres-Rivera 2008a]; glutathione + trans-trans-2,4-decadienal -> ? [Torres-Rivera 2008a]; no detectable activity with 1,2-dichloro-4-nitrobenzene, bromosulphthalein, and 1,2-epoxy-3-(4-nitrophenoxy) propane [Torres-Rivera 2008a]; GST as fusion expression partner enhances the solubility of recombinant proteins [Park 2008]; 1-chloro-2,4-dinitrobenzene + glutathione -> S-(2,4-dinitrophenyl)glutathione + HCl [Feng 2014]
Metals and ions in Schistosoma japonicum: selenium (production of recombinant selenoproteins with internal selenocysteine residues in Escherichia coli. Introduction of a selenocysteine residue into the catalytic site of glutathione S-transferase is not sufficient to induce glutathione peroxidase activity in spite of a maintained glutathione-binding capacity) [Jiang 2004]
Inhibitors (-) in Schistosoma japonicum: praziquantel [Rufer 2005]; S-hexylglutathione [Quesada-Soriano 2006]; L-gamma-glutamyl-S-(2-hydroxy-5-nitrophenyl)-L-cysteinylglycine (nonenzymatically synthesized GSH conjugate) [Lo 2007]; L-gamma-glutamyl-S-[(17beta)-17-hydroxy-17-methyl-3-oxoandrost-4-en-4-yl]-L-cysteinylglycine (nonenzymatically synthesized GSH conjugate) [Lo 2007]; L-gamma-glutamyl-S-[1-(3-chlorophenyl)-2-hydroxyethyl]-L-cysteinylglycine (nonenzymatically synthesized GSH conjugate) [Lo 2007]; L-gamma-glutamyl-S-[2-(4-nitrophenyl)-2-oxoethyl]-L-cysteinylglycine (nonenzymatically synthesized GSH conjugate) [Lo 2007]; L-gamma-glutamyl-S-[2-(6-oxocyclohex-1-en-1-yl)ethyl]-L-cysteinylglycine (nonenzymatically synthesized GSH conjugate) [Lo 2007]; L-gamma-glutamyl-S-[3-[4-(carboxymethoxy)-2,3-dichlorophenyl]-3-oxopropyl]-L-cysteinylglycine (nonenzymatically synthesized GSH conjugate) [Lo 2007]; (17-chloro-3b-hydroxy-androsta-5,16-diene)-succinyl-glutathione [Jao 2006]; (S)-2-amino-4-cyanobutyric acid [Jao 2006]; epiandrosterone-aspartyl-glutathione [Jao 2006]; epiandrosterone-succinyl-glutathione [Jao 2006]; gamma-glutamyl-(c-methoxycarbonyl)-alpha-glutamylglycine [Jao 2006]; gamma-glutamyl-5-azanylidyne-L-norvalylglycine [Jao 2006]; gamma-glutamyl-L-threonylglycine [Jao 2006]; gamma-L-glutamyl-L-seryl-glycine [Jao 2006]; implementation of both structure-based drug design and the concept of polyvalency to discover a series of potent and unsymmetrical GST inhibitors, stoichiometry of one inhibitor molecule per GST monomer via isothermal titration calorimetric measurement, overview, molecular modeling [Jao 2006]; N5-[(1S)-2-[(carboxymethyl)amino]-1-(cyanomethyl)-2-oxoethyl]glutamine [Jao 2006]; prasterone-aspartyl-glutathione [Jao 2006]; prasterone-succinyl-glutathione [Jao 2006]; [(3aR,5R,7aR)-3a,5-dihydroxy-7a-methyloctahydro-1H-inden-1-one]-succinyl-glutathione [Jao 2006]; [(3aR,5S,7aR)-3a,5-dihydroxy-7a-methyloctahydro-1H-inden-1-one]-aspartyl-glutathione [Jao 2006]; [(3aR,5S,7aR)-3a,5-dihydroxy-7a-methyloctahydro-1H-inden-1-one]-succinyl-glutathione [Jao 2006]; 1-Amino-4-{[4-({4-chloro-6-[(2-sulfophenyl)amino]-1,3,5-triazin-2-yl}amino)-3-sulfophenyl]amino}-9,10-dioxo-9,10-dihydro-2-anthracenesulfonic acid [Torres-Rivera 2008a]; albendazole [Torres-Rivera 2008a]; bilirubin [Torres-Rivera 2008a]; bithionol [Torres-Rivera 2008a]; Bromosulphthalein [Torres-Rivera 2008a]; haematin [Torres-Rivera 2008a]; Hexachlorophene [Torres-Rivera 2008a]; protoporphyrin IX [Torres-Rivera 2008a]
Inhibitors (-) in Schistosoma japonicum: Triphenyltin chloride [Torres-Rivera 2008a]
IC50 in Schistosoma japonicum: 0.000036 mM for L-gamma-glutamyl-S-[3-[4-(carboxymethoxy)-2,3-dichlorophenyl]-3-oxopropyl]-L-cysteinylglycine [Lo 2007]; 0.00096 mM for L-gamma-glutamyl-S-[1-(3-chlorophenyl)-2-hydroxyethyl]-L-cysteinylglycine [Lo 2007]; 0.00195 mM for L-gamma-glutamyl-S-(2-hydroxy-5-nitrophenyl)-L-cysteinylglycine [Lo 2007]; 0.019 mM for L-gamma-glutamyl-S-[(17beta)-17-hydroxy-17-methyl-3-oxoandrost-4-en-4-yl]-L-cysteinylglycine [Lo 2007]; 0.0755 mM for L-gamma-glutamyl-S-[2-(4-nitrophenyl)-2-oxoethyl]-L-cysteinylglycine [Lo 2007]; 0.152 mM for L-gamma-glutamyl-S-[2-(6-oxocyclohex-1-en-1-yl)ethyl]-L-cysteinylglycine [Lo 2007]; 0.147 mM for N5-[(1S)-2-[(carboxymethyl)amino]-1-(cyanomethyl)-2-oxoethyl]glutamine (pH 6.5, 30°C) [Jao 2006]; 0.395 mM for (S)-2-amino-4-cyanobutyric acid (pH 6.5, 30°C) [Jao 2006]; 0.774 mM for gamma-glutamyl-(c-methoxycarbonyl)-alpha-glutamylglycine (pH 6.5, 30°C) [Jao 2006]; 1.5 mM for gamma-glutamyl-L-threonylglycine (above, pH 6.5, 30°C) [Jao 2006]; 3 mM for gamma-glutamyl-5-azanylidyne-L-norvalylglycine (above, pH 6.5, 30°C) [Jao 2006]; 0.00047 mM for Triphenyltin chloride [Torres-Rivera 2008a]; 0.00059 mM for Hexachlorophene [Torres-Rivera 2008a]; 0.00069 mM for Cibacron blue 3GA [Torres-Rivera 2008a]; 0.0041 mM for haematin [Torres-Rivera 2008a]; 0.0134 mM for bithionol [Torres-Rivera 2008a]; 0.0364 mM for Bromosulphthalein [Torres-Rivera 2008a]; 0.116 mM for protoporphyrin IX [Torres-Rivera 2008a]; 0.25 mM for albendazole [Torres-Rivera 2008a]; 0.442 mM for bilirubin [Torres-Rivera 2008a]
KM in Schistosoma japonicum: 0.063 mM for GSH (wild-type enzyme) [Jiang 2004]; 0.57 mM for GSH (selenoenzyme) [Jiang 2004]; kinetics of formation of specific mono(glutathionyl) or bis(glutathionyl) conjugates [Lo 2007]; 0.43 mM for glutathione [Torres-Rivera 2008a]; 2.68 mM for 1-chloro-2,4-dinitrobenzene [Torres-Rivera 2008a]
kcat in Schistosoma japonicum: 2.6 s-1 for GSH (selenoenzyme) [Jiang 2004]; 16.6 s-1 for GSH (wild-type enzyme) [Jiang 2004]; 0.037 s-1 for 7-oxabicyclo[4.1.0]heptan-2-one (4°C, 20 mM sodium phosphate buffer, pH 6.5, 0.5 mM glutathione) [Lo 2007]; 0.044 s-1 for 2-chloro-5-nitropyridine (25°C, 20 mM sodium phosphate buffer, pH 7.0, 0.5 mM glutathione) [Lo 2007]; 0.63 s-1 for methyl 3-(4-methoxyphenyl)oxirane-2-carboxylate (25°C, 20 mM sodium phosphate buffer, pH 7.0, 0.5 mM glutathione) [Lo 2007]; 39 s-1 for L-gamma-glutamyl-S-[2-hydroxy-3-methoxy-1-(4-methoxyphenyl)-3-oxopropyl]-L-cysteinylglycine (25°C, 20 mM sodium phosphate buffer, pH 7.0, 0.5 mM glutathione) [Lo 2007]; 187 s-1 for 1-chloro-2,4-dinitrobenzene (4°C, 20 mM sodium phosphate buffer, pH 6.5, 0.5 mM glutathione) [Lo 2007]
Specific activity in Schistosoma japonicum: 8-12 µmol/min/mg [Ortiz-Salmeron 2001]
Localisation in Schistosoma japonicum: cytosol [Torres-Rivera 2008a]
Source tissue in Schistosoma japonicum: cell culture [Park 2008]
Variants in Schistosoma japonicum: K44A (the mutant shows 95.9% binding affinity for GSH compared to the wild type enzyme) [Feng 2014]; K44A/W40F (the mutant shows 95.2% binding affinity for GSH compared to the wild type enzyme) [Feng 2014]; K44A/W40G (the mutant shows 65.7% binding affinity for GSH compared to the wild type enzyme) [Feng 2014]; K44G (the mutant shows 97% binding affinity for GSH compared to the wild type enzyme) [Feng 2014]; K44G/W40A/R41A (the mutant shows 49.3% binding affinity for GSH compared to the wild type enzyme) [Feng 2014]; K44S (the mutant shows 95.6% binding affinity for GSH compared to the wild type enzyme) [Feng 2014]; K44S/W40F/R41A (the mutant shows 66.2% binding affinity for GSH compared to the wild type enzyme) [Feng 2014]; R41A (the mutant shows 97.5% binding affinity for GSH compared to the wild type enzyme) [Feng 2014]; R41H (the mutant shows 99.55% binding affinity for GSH compared to the wild type enzyme) [Feng 2014]; W40A (the mutant shows 89.7% binding affinity for GSH compared to the wild type enzyme) [Feng 2014]; W40F (the mutant shows 96.7% binding affinity for GSH compared to the wild type enzyme) [Feng 2014]; W40G (the mutant shows 81.1% binding affinity for GSH compared to the wild type enzyme) [Feng 2014]
Subunits in Schistosoma japonicum: dimer (2 * 26000) [Ortiz-Salmeron 2001]; structure analysis shows flexibility of the substrate-binding site [Rufer 2005]; homodimer (2 * 26200) [Torres-Rivera 2008a]
Molecular weight in Schistosoma japonicum: 26000 Da (2 * 26000) [Ortiz-Salmeron 2001]; 26200 Da (2 * 26200) [Torres-Rivera 2008a]; 58500 Da [Torres-Rivera 2008a]
pH optimum in Schistosoma japonicum: 7.5-8.5 (assay at) [Quesada-Soriano 2006]; 7 (assay at) [Lo 2007]; 6.5 (assay at) [Jao 2006]
pH range in Schistosoma japonicum: 5-8.5 (effect of pH on binding of glutathione) [Ortiz-Salmeron 2001]; 6.5-8.5 [Quesada-Soriano 2006]
Temperature optimum in Schistosoma japonicum: 25 °C (assay at) [Lo 2007]; 30 °C (assay at) [Jao 2006]
Temperature range in Schistosoma japonicum: temperature profile [Quesada-Soriano 2006]
pI in Schistosoma japonicum: 5 (isoelectric focusing) [Torres-Rivera 2008a]
Thermal stability in Schistosoma japonicum: 60 °C (irreversible inactivation, detailed thermal inactivation kinetics in presence or absence of glutathione and S-hexylglutathione, thermal unfolding at pH 6.5-8.5, pH-dependence, overview) [Quesada-Soriano 2006]
Crystal structure in Schistosoma japonicum: purified recombinant GST-IRK, 10 mg/ml protein in 20 mM TrisHCl, pH 7.5, 150 mM NaCl, and 2 mM TCEP, 21°C, against 0.1 M Bis-Tris, pH 5.5, and 25% w/v PEG 3350, or 0.1 M sodium acetate pH 5.5, and 36% w/v PEG MME 5000 as precipitant solutions, 7 days, orthorhombic crystals, X-ray diffraction structure determination and analysis, at 3.0-3.14 A resolution, molecular-replacement [Rufer 2005]
Cloning in Schistosoma japonicum: production of recombinant selenoproteins with internal selenocysteine residues in Escherichia col, introduction of a variant bacterial-type selenocysteine insertion sequence element which afforded substitution with selenocysteine for the catalytic Tyr residue in the active site of the enzyme [Jiang 2004]; constitutive gst gene, expression of the enzyme as fusion protein with the full-length intracellular domain of the human insulin receptor, i.e. GST-IRK, comprising the coding region of IRK, residues Val966Lys1271, C969S, Y972F, and containing a thrombin-cleavage site as a linker between GSTand IRK, in Spodoptera frugiperda Sf9 cells [Rufer 2005]; recombinant expression [Quesada-Soriano 2006]; expression of His-tagged enzyme in Escherichia coli [Jao 2006]; Expression of recombinant proteins with glutathione S-transferase as fusion expression partner in Escherichia coli strain BL21 (DE3). [Park 2008]
Purification in Schistosoma japonicum: recombinant enzyme by glutathione affinity chromatography [Quesada-Soriano 2006]; recombinant His-tagged enzyme from Escherichia coli by nickel affinity chromatography [Jao 2006]
Application in Schistosoma japonicum: drug development (the enzyme is a target for inhibitor design) [Rufer 2005]; biotechnology (commercial fusion partner using for enhancing the solubility of recombinant proteins) [Park 2008]
Names used in Schistosoma japonicum: sjGST [Jiang 2004]; glutathione S-transferase [Rufer 2005, Quesada-Soriano 2006, Lo 2007, Jao 2006, Torres-Rivera 2008a, Feng 2014]; GST [Rufer 2005, Lo 2007, Jao 2006, Torres-Rivera 2008a, Park 2008]; Sj26GST [Quesada-Soriano 2006]; glutathione transferase [Park 2008]; glutathione-S-transferase [Park 2008]; GSTM1 [Feng 2014]

Protein in Arabidopsis thaliana: ecotype Wassijlieska, phi class isozyme, encoded by inducible gene GSTU26; ecotype Wassijlieska, tau class isozyme, encoded by constitutive gene GSTF9 [Nutricati 2006]; genes and isozymes GSTU19 and GSTF2 [DeRidder 2006]; studied in [Chen 2010, Dixon 2011]; GSTU17 (Q9FUS8) (54 GST genes of the Arabidopsis thaliana GST superfamily) [Dixon 2009]; GSTU19 (Q9ZRW8) (ecotype Columbia, isozyme GSTU19, a tau class GST) [Hara 2010]; isozyme Phi, i.e. GSTF, isozyme Tau, i.e. GSTU, isozyme Theta, i.e. GSTT, isozyme Zeta, i.e. GSTZ, and isozyme Lambda, i.e. GSTL, alll encoded by several genes, overview [Dixon 2010]; GSTU19 (Q9ZRW8) (ecotype Columbia-0) [Mano 2017]; GSTU5 (P46421), GSTU28 (Q9C8M3), GSTU13 (Q9FUS6), GSTU17 (Q9FUS8), GSTU18 (Q9FUS9), GSTU9 (Q9FUT0), GSTU24 (Q9SHH6), GSTU25 (Q9SHH7), GSTU26 (Q9SHH8), GSTU19 (Q9ZRW8), GSTU4 (Q9ZW27), GSTU3 (Q9ZW28), GSTU2 (Q9ZW29) [Mano 2019]
Natural substrates and products in Arabidopsis thaliana: benoxacor, fenclorim, and fluxofenim do not protect the plant from herbicide injury but induce RNA expression of the glutathione-conjugate transporters encoded by genes AtMRP1, AtMRP2, AtMRP3, and AtMRP4 [DeRidder 2006]; 12-oxo-phytodienoic acid + glutathione -> 10-S-glutathionyl-12-oxo-phytodienoic acid + H2O [Dixon 2010]; harderoporphyrinogen + glutathione -> harderoporphyrinogen-S-glutathione + H2O [Dixon 2010]; glutathione conjugation reactions are often freely reversible, formation of unstable glutathionylated natural products in plants, the detection is difficult, overview [Dixon 2010]; protoporphyrinogen + glutathione -> protoporphyrinogen-S-glutathione + H2O [Dixon 2010]
Substrates and products in Arabidopsis thaliana: glutathione + 1-chloro-2,4-dinitrobenzene -> chloride + 2,4-dinitrophenyl-glutathione [Nutricati 2006, Mano 2019]; glutathione + benzyl isothiocyanate -> ? (substrate of GSTF9) [Nutricati 2006]; no activity with 4-nitrobenzylchloride [Nutricati 2006]; no activity with 4-nitrobenzylchloride, GSTF9 also shows glutathione peroxidase activity, EC 1.11.1.9, overview [Nutricati 2006]; dichloroacetic acid + glutathione -> ? [Chen 2010]; benzyl isothiocyanate + glutathione -> ? [Dixon 2009]; cumene hydroperoxide + glutathione -> ? [Dixon 2009]; glutathione + 1-chloro-2,4-dinitrobenzene -> S-(2,4-dinitrophenyl)glutathione + HCl [Dixon 2009]; three recombinant theta class GSTs, GSTTs, show conserved activities as hydroperoxide-reducing glutathione peroxidases [Dixon 2009]; overexpressed in bacteria, family members GSTF2 and GSTF3 bind a series of heterocyclic compounds, including lumichrome, harmane, norharmane and indole-3-aldehyde. GSTF2 also selectively binds the indole-derived phytoalexin camalexin, as well as the flavonol quercetin-3-O-rhamnoside, recombinant GSTF2 ligand binding studies and kinetics, overview [Dixon 2011]; atrazine + glutathione -> atrazine-S-glutathione + HCl [Dixon 2010]; GSTs selectively bind GSH [Dixon 2010]; 12-oxo-phytodienoic acid + glutathione -> ? [Mano 2017]; acrolein + glutathione -> ? [Mano 2017]; glutathione + (E)-2-hexenal -> ? [Mano 2019]; glutathione + 4-hydroxy-(E)-2-nonenal -> ? [Mano 2019]; glutathione + acrolein -> ? [Mano 2019]; glutathione + crotonaldehyde -> ? [Mano 2019]; glutathione + methacrolein -> ? [Mano 2019]
Activators (+) in Arabidopsis thaliana: gene GSTF9 is not influenced by the treatments with chloroacetanilide herbicides alachlor and metolachlor and the safener benoxacor, and exposure to low temperatures, and is constitutively expressed, overview [Nutricati 2006]; gene GSTU26 expression is induced by the chloroacetanilide herbicides alachlor and metolachlor and the safener benoxacor, and after exposure to low temperatures, overview [Nutricati 2006]; expression of GSTU19 is induced in roots by herbicide safeners benoxacor, fenclorim, and fluxofenim [DeRidder 2006]
KM in Arabidopsis thaliana: isothermal titration calorimetry reveals high-affinity binding for GSTF2 and GSTF3, which is enhanced in the presence of glutathione and by the other heterocyclic ligands, and allosteric enhancement in glutathione-conjugating activity [Dixon 2011]; 0.0304 mM for acrolein (at pH 6.0 and 25°C) [Mano 2017]; 0.0512 mM for glutathione (at pH 6.0 and 25°C) [Mano 2017]
kcat in Arabidopsis thaliana: 1.78 s-1 for acrolein (at pH 6.0 and 25°C) [Mano 2017]
kcat/KM in Arabidopsis thaliana: 59.3 mM-1 s-1 for acrolein (at pH 6.0 and 25°C) [Mano 2017]
Specific activity in Arabidopsis thaliana: 0.05 µmol/min/mg (purified protein with poly(His) tag, with 12-oxo-phytodienoic acid as substrate, at pH 6.0 and 25°C) [Mano 2017]; 3.83 µmol/min/mg (purified protein with poly(His) tag, with acrolein as substrate, at pH 6.0 and 25°C) [Mano 2017]
Function in Arabidopsis thaliana: physiological function (through alternative splicing, two of these GSTTs form fusions with Myb transcription factor-like domains, discrete localization within the nucleus, possibly serving role in reducing nucleic acid hydroperoxides or in signalling) [Dixon 2009]; physiological function (GSTF2 and GSTF3 may have roles in regulating the binding and transport of defence-related compounds in planta) [Dixon 2011]; evolution (the enzyme belongs to the soluble plant GST superfamily of dimeric enzymes, isozymes classes, overview. Dehydroascorbate reductase and tetrachlorohydroquinone dehalogenase-like proteins also belong to the GST superfamily) [Dixon 2010]; malfunction (isozymes AtGSTs F11, F12, F14 and U14, in which the catalytic serine is replaced by a non-proton abstracting residue, show abolished transferase activity) [Dixon 2010]; metabolism (GST reaction products as metabolic intermediates, e.g. delivering the sullfur in the compounds, possible role for glutathione and GSTs in sulfur incorporation, detailed overview) [Dixon 2010]; where GSTs are involved in conjugating acceptors with GSH, there is an absolute requirement for the conserved serine residue within the active site, as it promotes the formation of the thiolate anion of GSH. In some family members this serine is replaced with a cysteine, e.g. promoting disulfide exchange reactions in the GSTL [Dixon 2010]; physiological function (GSTs functioning in the transport of secondary metabolites, e.g. of the electrophilic oxylipins. Pi class GSTs have assumed such roles in modulating the activity of Jun NH2-terminal kinase through protein-protein interactions. Tau class protein AtGSTU20 is a binding partner of the far-red insensitive 219 protein, such that alterations in its expression give rise to an altered growth phenotype under continuous far-red light. AtGSTF12, in which the catalytic serine is replaced by a non-proton abstracting residue resulting in abolished transferase activity, is necessary for correct anthocyanin pigment formation in developing Arabidopsis seeds, although their function is not related to GSH conjugation. Sometimes, following GST action, S-glutathionylated xenobiotics are imported into the vacuole by ATP-binding cassette (ABC) transporter proteins. In the GST family members where the catalytic serine is replace with a cysteine, the GSTs show the ability to co-ordinately bind hydrophobic ligands in close proximity to the reactive thiol of GSH) [Dixon 2010]
Function in Arabidopsis thaliana: metabolism (the enzyme keeps the acrolein level low in plant cells) [Mano 2017]
Expression in Arabidopsis thaliana: up-regulated (methyl isothiocyanate, allyl isothiocyanate, and phenethylisothiocyanate induce the enzyme expression, especially of isozyme GSTU19, inhibit plant growth, and induce severe bleaching in the rosette leaves. The bleaching is concomitant with the elevation of electrolyte leakage and the generation of hydrogen peroxide) [Hara 2010]; up-regulated (plant-specific phi class of glutathione transferases, GSTFs, are often highly stress-inducible and expressed in a tissue-specific manner) [Dixon 2011]; up-regulated (GSTs are selectively stress-inducible) [Dixon 2010]

References:
[Ortiz-Salmeron 2001] Ortiz-Salmeron, E.; Yassin, Z.; Clemente-Jimenez, M.J.; Heras-Vazquez, F.J.L.; Rodriguez-Vico, F.; Baron, C.; Garcia-Fuentes, L. Thermodynamic analysis of the binding of glutathione to glutathione S-transferase over a range of termeratures (2001), Eur. J. Biochem., 268, 4307-4314.
[Jiang 2004] Jiang, Z.; Arner, E.S.J.; Mu, Y.; Johansson, L.; Shi, J.; Zhao, S.; Liu, S.; Wang, R.; Zhang, T.; Yan, G.; Liu, J.; Shen, J.; Luo, G. Expression of selenocysteine-containing glutathione S-transferase in Escherichia coli (2004), Biochem. Biophys. Res. Commun., 321, 94-101.
[Yamamoto 2005] Yamamoto, K.; Zhang, P.; Miake, F.; Kashige, N.; Aso, Y.; Banno, Y.; Fujii, H. Cloning, expression and characterization of theta-class glutathione S-transferase from the silkworm, Bombyx mori (2005), Comp. Biochem. Physiol. B, 141, 340-346.
[Rufer 2005] Rufer, A.C.; Thiebach, L.; Baer, K.; Klein, H.W.; Hennig, M. X-ray structure of glutathione S-transferase from Schistosoma japonicum in a new crystal form reveals flexibility of the substrate-binding site (2005), Acta Crystallogr. Sect. F, 61, 263-265.
[Quesada-Soriano 2006] Quesada-Soriano, I.; Garcia-Maroto, F.; Garcia-Fuentes, L. Kinetic study on the irreversible thermal denaturation of Schistosoma japonicum glutathione S-transferase (2006), Biochim. Biophys. Acta, 1764, 979-984.
[Lo 2007] Lo, W.J.; Chiou, Y.C.; Hsu, Y.T.; Lam, W.S.; Chang, M.Y.; Jao, S.C.; Li, W.S. Enzymatic and nonenzymatic synthesis of glutathione conjugates: application to the understanding of a parasites defense system and alternative to the discovery of potent glutathione S-transferase inhibitors (2007), Bioconjug. Chem., 18, 109-120.
[Jao 2006] Jao, S.C.; Chen, J.; Yang, K.; Li, W.S. Design of potent inhibitors for Schistosoma japonica glutathione S-transferase (2006), Bioorg. Med. Chem., 14, 304-318.
[Nutricati 2006] Nutricati, E.; Miceli, A.; Blando, F.; De Bellis, L. Characterization of two Arabidopsis thaliana glutathione S-transferases (2006), Plant Cell Rep., 25, 997-1005.
[DeRidder 2006] DeRidder, B.P.; Goldsbrough, P.B. Organ-specific expression of glutathione S-transferases and the efficacy of herbicide safeners in Arabidopsis (2006), Plant Physiol., 140, 167-175.
[Torres-Rivera 2008a] Torres-Rivera, A.; Landa, A. Glutathione transferases from parasites: a biochemical view (2008), Acta Trop., 105, 99-112.
[Hou 2008] Hou, C.X.; Fu, Z.Q.; Jin, B.R.; Gui, Z.Z. Purification and biochemical characterization of a novel glutathione S-transferase of the silkworm, Bombyx mori (2008), Afr. J. Biotechnol., 7, 311-316.
[Park 2008] Park, J.S.; Han, K.Y.; Lee, J.H.; Song, J.A.; Ahn, K.Y.; Seo, H.S.; Sim, S.J.; Kim, S.W.; Lee, J. Solubility enhancement of aggregation-prone heterologous proteins by fusion expression using stress-responsive Escherichia coli protein, RpoS (2008), BMC Biotechnol., 8, 15.
[Chen 2010] Chen, X.; Liu, J.; Yang, P.; Chen, D. Identifying functional residues in Arabidopsis thaliana zeta class glutathione S-transferase through screening inactive point mutants (2010), Biochemistry, 75, 110-114.
[Yamamoto 2009] Yamamoto, K.; Nagaoka, S.; Banno, Y.; Aso, Y. Biochemical properties of an omega-class glutathione S-transferase of the silkmoth, Bombyx mori (2009), Comp. Biochem. Physiol. C, 149, 461-467.
[Dixon 2009] Dixon, D.P.; Hawkins, T.; Hussey, P.J.; Edwards, R. Enzyme activities and subcellular localization of members of the Arabidopsis glutathione transferase superfamily (2009), J. Exp. Bot., 60, 1207-1218.
[Hara 2010] Hara, M.; Yatsuzuka, Y.; Tabata, K.; Kuboi, T. Exogenously applied isothiocyanates enhance glutathione S-transferase expression in Arabidopsis but act as herbicides at higher concentrations (2010), J. Plant Physiol., 167, 643-649.
[Dixon 2011] Dixon, D.P.; Sellars, J.D.; Edwards, R. The Arabidopsis phi class glutathione transferase AtGSTF2: binding and regulation by biologically active heterocyclic ligands (2011), Biochem. J., 438, 63-70.
[Yamamoto 2012] Yamamoto, K.; Usuda, K.; Kakuta, Y.; Kimura, M.; Higashiura, A.; Nakagawa, A.; Aso, Y.; Suzuki, M. Structural basis for catalytic activity of a silkworm Delta-class glutathione transferase (2012), Biochim. Biophys. Acta, 1820, 1469-1474.
[Dixon 2010] Dixon, D.P.; Skipsey, M.; Edwards, R. Roles for glutathione transferases in plant secondary metabolism (2010), Phytochemistry, 71, 338-350.
[Feng 2014] Feng, S.; Zhang, L.; Adilijiang, G.; Liu, J.; Luo, M.; Deng, H. Substrate profiling of glutathione S-transferase with engineered enzymes and matched glutathione analogues (2014), Angew. Chem. Int. Ed. Engl., 53, 7149-7153.
[Tan 2014] Tan, X.; Hu, X.M.; Zhong, X.W.; Chen, Q.M.; Xia, Q.Y.; Zhao, P. Antenna-specific glutathione S-transferase in male silkmoth Bombyx mori (2014), Int. J. Mol. Sci., 15, 7429-7443.
[Mano 2017] Mano, J.; Ishibashi, A.; Muneuchi, H.; Morita, C.; Sakai, H.; Biswas, M.S.; Koeduka, T.; Kitajima, S. Acrolein-detoxifying isozymes of glutathione transferase in plants (2017), Planta, 245, 255-264 .
[Mano 2019] Mano, J.; Kanameda, S.; Kuramitsu, R.; Matsuura, N.; Yamauchi, Y. Detoxification of reactive carbonyl species by glutathione transferase tau isozymes (2019), Front. Plant Sci., 10, 487 .